gnrh2 (ZFIN:ZDB-GENE-030516-1)
Organism: Danio rerio
Type: Gene Ontology causal activity model

Annotated activities:
- gnrh2 acts causally upstream of or within camera-type eye development [PMID 16934393]
- gnrh2 acts causally upstream of or within brain development [PMID 16934393]